thioredoxin pathway (MetaCyc pathway; reactions matched in BKMS-react)

1. thioredoxin + NADP+ = thioredoxin disulfide + NADPH + H+
   enzyme: thioredoxin-disulfide reductase (EC 1.8.1.9) [Homo sapiens SELENOT, TXNRD1, TXNRD2, TXNRD3; Mus musculus Selenot, Txnrd1, Txnrd2, Txnrd3; Saccharomyces cerevisiae S288C TRR1, TRR2; Escherichia coli K-12 trxB; Arabidopsis thaliana NTR1, NTR2, NTRC; Bacillus subtilis subsp. subtilis str. 168 trxB]; thioredoxin glutathione reductase (EC 1.8.1.B1)
   note: natural substrates
   ids: KEGG R02016; MetaCyc THIOREDOXIN-REDUCT-NADPH-RXN; SABIO-RK 489; BRENDA BR37017
2. oxidized thioredoxin + reduced two electron carrier = reduced thioredoxin + oxidized electron carrier
   enzyme: no enzyme assigned
   note: natural substrates, generic
   ids: MetaCyc THIOREDOXIN-RXN
Gene names in square brackets are Swiss-Prot proteins with that EC number.